EIF3B (eukaryotic translation initiation factor 3, subunit B)
Signalling relations curated in SPIKE. Organism: Homo sapiens.

- Member of: eIF3 subunits complex (complex)
- Upstream: MYC activates (+) EIF3B by transcription regulation. MYC putative target genes [Zeller 2006, PMID 17093053]
- Interacts with: EIF3A (Y2H) [PMID 11169732]; ACTN2 (IP) [PMID 16713569]; ACTB (Y2H) [PMID 17145710]; EIF3J (IP) [PMID 14688252]; EIF3G (IP) [PMID 14688252]; EIF3F (IP) [PMID 19245811]; EIF3I (IP) [PMID 14688252]; IL2RB [PMID 7693677]